# piercer of microtubule wall 1 protein
KEGG ortholog K28113
Symbol: PIERCE1

Functional classification:
* KEGG Orthology (KO) > Brite Hierarchies > Protein families: signaling and cellular processes > Cilium and associated proteins
* Cilium and associated proteins > Motile cilia and associated proteins > Other motile cilia associated proteins

Genes in model organisms:
* Homo sapiens (human): PIERCE1
* Mus musculus (house mouse): Pierce1
* Drosophila melanogaster (fruit fly): CG34107
* Rattus norvegicus (rat): Pierce1
* Danio rerio (zebrafish): pierce1

References:
* Gui M et al. SPACA9 is a lumenal protein of human ciliary singlet and doublet microtubules. Proc Natl Acad Sci U S A 119:e2207605119 (2022) doi:10.1073/pnas.2207605119
* Sung YH et al. Identification of a novel Rb-regulated gene associated with the cell cycle. Mol Cells 24:409-15 (2007)
